acid-sensing ion channel 3
KEGG ortholog K04830
Symbol: ASIC3, ACCN3

Pathways
  Inflammatory mediator regulation of TRP channels (map04750)

Functional classification
  KEGG Orthology (KO) > Brite Hierarchies > Protein families: signaling and cellular processes > Ion channels
  Ion channels > Ligand-gated channels > Acid-sensing ion channel (ASIC)

Genes in model organisms
  Homo sapiens (human): ASIC3
  Mus musculus (house mouse): Asic3
  Rattus norvegicus (rat): Asic3
  Danio rerio (zebrafish): asic1c

Cross-references
  GO: 0044736
  TC: 1.A.6.1.2

References
  Waldmann R et al. Molecular cloning of a non-inactivating proton-gated Na+ channel specific for sensory neurons. J Biol Chem 272:20975-8 (1997) PMID:9261094
